Reaction: PMF [side 1] + L-citrulline [side 2] + L-ornithine [side 1] = PMF [side 2] + L-citrulline [side 1] + L-ornithine [side 2]
Mass and charge balanced. Transport between compartments.
Compounds:
- PMF (MNXM01; mnx:PMF), H, charge 1, SMILES [H+]
- L-citrulline (MNXM732471; chebi:57743), C6H13N3O3, charge 0, SMILES NC(=O)NCCC[C@H]([NH3+])C(=O)[O-]
- L-ornithine (MNXM741175; chebi:46911), C5H13N2O2, charge 1, SMILES [NH3+]CCC[C@H]([NH3+])C(=O)[O-]

The same reaction in each source database:
- BiGG: L-Citrulline [cytosol] + H+ [mitochondrion] + Ornithine [mitochondrion] = H+ [cytosol] + Ornithine [cytosol] + L-Citrulline [mitochondrion]

Names: Mitochondrial Carrier (Mc)
EC numbers: 2.A.29.19.1
Source identifiers: BiGG r2412
MetaNetX MNXR163369
